Relations of Homo sapiens EPB42 in Comparative Toxicogenomics Database, through Pathway Commons
Gene-to-gene relations here were derived automatically, often by joining two papers through a shared chemical. They need not mean that one gene acts on the other.

EPB42 is affected by CGP 52608 [PMID 28238834]; T-2 toxin [PMID 34581912]; aflatoxin B1 [PMID 27153756]; benzo[a]pyrene [PMID 27901495]; tert-butyl hydroperoxide [PMID 15040847]; triclosan [PMID 29596926, 30510588].
EPB42 is in a complex with RORA.